Relations of Homo sapiens PPP2R2C in INOH, through Pathway Commons
These relations were computed from reaction records, so a cited paper may support only one of the underlying steps. Where INOH names a whole class, such as kinases, every member is listed, tested or not.

PPP2R2C changes the state of ARAF [PMID 17097148]; RAF1 [PMID 17097148].
PPP2R2C controls phosphorylation of ARAF [PMID 17097148]; BRAF [PMID 17097148]; RAF1 [PMID 17097148].